Ortholog: transcriptional regulator, propionate catabolism operon regulatory protein
KEGG ortholog K02688
Symbol: prpR

Functional classification
* KEGG Orthology (KO) > Brite Hierarchies > Protein families: genetic information processing > Transcription factors
* Transcription factors > Prokaryotic type > Helix-turn-helix > Other families

Genes in model organisms
* Escherichia coli K-12 MG1655: prpR

Cross-references
* COG: COG1221
